Text mining of the figure suggests these Homo sapiens genes: PRKACG, PRKAR2B, OGT, PRKAR1A, MLXIPL, PRKAR2A, THRB, PRKAR1B, PRKACB, PRKACA, THRA

Caption: ChREBP activation is shown. ChREBP is phosphorylated by PKA. Dephosphorylation of Ser196 and Thr666 ChREBP is required for its translocation into the nucleus and DNA binding. A particular isoform of protein phosphatase 2A (PP2A), selectively activated by Xyl-5-P, an intermediate of pentose phosphate pathway, is responsible for both cytosolic and nuclear dephosphorylation of ChREBP. O-GlcNAcylation of ChREBP increases its protein level and transcriptional activity. Overexpression of FoxO1 attenuates ChREBP activity.
Paper: O-GlcNAcylation and Metabolic Reprograming in Cancer. Paweł Jóźwiak, et al. Front Endocrinol (Lausanne). 2014;5:145. PMC4158873, F7
Pathway figure: ChREBP activation is shown
